Pathway figure: Simplified metabolic pathway map highlighting the compounds that were upregulated (red) or downregulated (blue) between spermiating males (SM) and prespemiating males (PSM)
Paper: Liver metabolomic profiles of sea lamprey (Petromyzon marinus) are influenced by sex and maturation stages. Sonam Tamrakar, et al. Metabolomics. 2025 May 17;21(3). PMC12085385, F2

Caption: A simplified metabolic pathway map highlighting the compounds that were upregulated (red) or downregulated (blue) between spermiating males (SM) and prespemiating males (PSM). The numbers in the brackets represent the fold change between groups (Color figure online)
